MNXR100154: 1,4-alpha-glucan branching enzyme (glygn1 -> glygn2)

Reaction: Glycogen, structure 1 (glycogenin-11[1,4-Glc]) = Glycogen, structure 2 (glycogenin-1,6-{7[1,4-Glc], 4[1,4-Glc]})
Not balanced or not checked.
Compounds:
- Glycogen, structure 1 (glycogenin-11[1,4-Glc]) (MNXM11714; biggM:glygn1)
- Glycogen, structure 2 (glycogenin-1,6-{7[1,4-Glc], 4[1,4-Glc]}) (MNXM8681; biggM:glygn2)

The same reaction in each source database:
- BiGG GLBRAN (1,4-alpha-glucan branching enzyme (glygn1 -> glygn2)): Glycogen, structure 2 (glycogenin-1,6-{7[1,4-Glc], 4[1,4-Glc]}) = Glycogen, structure 1 (glycogenin-11[1,4-Glc])
